Dusp10 (MGI:MGI:1927070)
Organism: Mus musculus
Type: Gene Ontology causal activity model

Annotated activities:
- Dusp10 acts causally upstream of or within regulation of brown fat cell differentiation [PMID 23874687]
- Dusp10 acts causally upstream of or within negative regulation of JNK cascade [PMID 15306813]
- Dusp10 acts causally upstream of or within negative regulation of respiratory burst involved in inflammatory response [PMID 19696743]
- Dusp10 acts causally upstream of or within negative regulation of JUN kinase activity [PMID 15306813]
- Dusp10 acts causally upstream of or within oligodendrocyte differentiation [PMID 19139271]
- Dusp10 acts causally upstream of or within response to lipopolysaccharide (occurs in blood vessel) [PMID 19696743]
- Dusp10 acts causally upstream of or within regulation of adaptive immune response [PMID 15306813]
- Dusp10 acts causally upstream of or within regulation of innate immune response [PMID 15306813]
- Dusp10 acts causally upstream of or within negative regulation of protein kinase activity by regulation of protein phosphorylation (occurs in brown preadipocyte) [PMID 23977283]
- Dusp10 acts causally upstream of or within negative regulation of stress-activated MAPK cascade [PMID 19696743]